Organism: Bos taurus
Type: enzyme
General function: Involved in nucleic acid binding

## Associated metabolites
trans-Aconitic acid

Protein: ZNF484 protein (gene ZNF484, UniProt A7E3C3, BMDBP01774)